# AGPAT6 (Glycerol-3-phosphate acyltransferase 4, Q86UL3), Homo sapiens

Lipid metabolism enzyme curated in SwissLipids (SLP:000000280). Curated reactions: 5.

- dodecanoyl-CoA + sn-glycerol 3-phosphate => CoA + 1-dodecanoyl-sn-glycero-3-phosphate [RHEA:35728]
- hexadecanoyl-CoA + sn-glycerol 3-phosphate => 1-hexadecanoyl-sn-glycero-3-phosphate + CoA [RHEA:35724]
- sn-glycerol 3-phosphate + octadecanoyl-CoA => 1-octadecanoyl-sn-glycero-3-phosphate + CoA [RHEA:37196]
- (9Z)-octadecenoyl-CoA + sn-glycerol 3-phosphate => CoA + 1-(9Z-octadecenoyl)-sn-glycero-3-phosphate [RHEA:37200]
- sn-glycerol 3-phosphate + (9Z,12Z)-octadecadienoyl-CoA => 1-(9Z,12Z-octadecadienoyl)-sn-glycero-3-phosphate + CoA [RHEA:37204]